# Pcdha10
Organism: Mus musculus
Protein name: Protocadherin alpha-10

Receptors in cell-cell communication lists:
Pcdha10 (Protocadherin alpha-10): listed by CellChatDB v2; PCDH signalling; cell-cell contact; PMID 35253643, 32694982
Pcdhgb1: listed by NicheNet v1; predicted